# tight adherence protein G
KEGG ortholog K12515
Symbol: tadG

Functional classification
KEGG Orthology (KO) > Brite Hierarchies > Protein families: signaling and cellular processes > Secretion system
Secretion system > Type II secretion system > Tight adherence (Tad) export apparatus

Cross-references
COG: COG4961
TC: 3.A.7.15

References
Nika JR et al. Haemophilus ducreyi requires the flp gene cluster for microcolony formation in vitro. Infect Immun 70:2965-75 (2002) doi:10.1128/IAI.70.6.2965-2975.2002
